Cell division protein kinase 8 (gene CDK8, UniProt P49336, HMDBP01191, locus 13q12); also called Cyclin-dependent kinase 8, Mediator complex subunit CDK8, Mediator of RNA polymerase II transcription subunit CDK8, Protein kinase K35

Organism: Homo sapiens
EC: 2.7.11.22, 2.7.11.23
Location: Nucleus (Probable)
General function: Involved in protein kinase activity
Specific function: Component of the Mediator complex, a coactivator involved in regulated gene transcription of nearly all RNA polymerase II-dependent genes. Mediator functions as a bridge to convey information from gene-specific regulatory proteins to the basal RNA polymerase II transcription machinery. Mediator is recruited to promoters by direct interactions with regulatory proteins and serves as a scaffold for the assembly of a functional preinitiation complex with RNA polymerase II and the general transcription factors. Phosphorylates the CTD (C-terminal domain) of the large subunit of RNA polymerase II (RNAp II), which may inhibit the formation of a transcription initiation complex. Phosphorylates CCNH leading to down-regulation of the TFIIH complex and transcriptional repression. Recruited through interaction with MAML1 to hyperphosphorylate the intracellular domain of NOTCH, leading to its degradation
Domains: Pkinase (PF00069)

Associated metabolites:
Magnesium; Adenosine triphosphate; ADP

Gene Ontology:
Function: protein kinase activity; protein serine/threonine kinase activity; adenyl nucleotide binding; binding; catalytic activity; transferase activity; transferase activity, transferring phosphorus-containing groups; kinase activity; nucleoside binding; purine nucleoside binding; adenyl ribonucleotide binding; atp binding
Process: metabolic process; phosphorus metabolic process; phosphate metabolic process; protein amino acid phosphorylation; cellular metabolic process; phosphorylation

References:
PMID 15489334, PMID 19369195, PMID 15057823, PMID 17344846, PMID 7568034, PMID 9734358, PMID 10024883, PMID 10993082, PMID 15546612, PMID 15175163, PMID 15989967, PMID 17000779